Pathway figure: A diagram showing the potential mechanism of transforming growth factorB1-induced Smad2/3 signalling pathway which may be involved in Nox4 up-regulation and angiogenesis
Paper: Transforming growth factor-β1 requires NADPH oxidase 4 for angiogenesis in vitro and in vivo. Hitesh M Peshavariya, et al. J Cell Mol Med. 2014 Jun;18(6):1172-1183. PMC4508156, F8
Text mining of the figure suggests these Homo sapiens genes: NOX4, HMOX2, TGFBR1, TGFB1

Caption: A diagram showing the potential mechanism of transforming growth factor-β1-induced Smad2/3 signalling pathway which may be involved in Nox4 up-regulation and angiogenesis.
